EC 3.5.1.6: beta-ureidopropionase (BRENDA) (part 2 of 3)
Reaction: 3-ureidopropanoate + H2O = beta-Alanine + CO2 + NH3

Protein in Rattus rattus: rat [Tamaki 1987, Matthews 1987, Traut 1984, Kaspari 1981, Wasternack 1979, Campbell 1960, Caravaca 1958, Waldmann 1990]; rat; Sprague-Dawley rats, CD strain [Hardiman 1983]; studied in [Ogawa 1994a, Van Kuilenburg 1999, Vreken 1999]
Natural substrates and products in Rattus rattus: N-carbamoyl-beta-alanine + H2O -> ? [Tamaki 1987, Matthews 1987, Traut 1984, Hardiman 1983, Kaspari 1981, Wasternack 1979, Campbell 1960, Caravaca 1958, Waldmann 1990, Ogawa 1994a, Ogawa 1994b, Van Kuilenburg 1999, Vreken 1999]
Substrates and products in Rattus rattus: N-carbamoyl-beta-alanine + H2O => beta-alanine + CO2 + NH3 (L enantiomer specific hydrolysis) [Tamaki 1987, Matthews 1987, Traut 1984, Hardiman 1983, Kaspari 1981, Wasternack 1979, Campbell 1960, Caravaca 1958, Waldmann 1990, Ogawa 1994a, Ogawa 1994b]; N-carbamoyl-DL-alanine + H2O -> DL-alanine + CO2 + NH3 (poor substrate, relative enzyme activity 4%) [Tamaki 1987]; N-carbamoyl-DL-beta-aminoisobutyrate + H2O -> DL-beta-aminoisobutyrate + CO2 + NH3 [Tamaki 1987, Matthews 1987, Wasternack 1979, Caravaca 1958, Ogawa 1994a, Ogawa 1994b]; N-carbamoylglycine + H2O -> glycine + CO2 + NH3 (poor substrate, relative enzyme activity 1%) [Tamaki 1987]; N-carbamoylglycine + H2O -> glycine + CO2 + NH3 [Ogawa 1994a]; N-carbamoyl-beta-alanine + H2O => beta-alanine + CO2 + NH3 [Van Kuilenburg 1999]
Metals and ions in Rattus rattus: Zn2+ [Tamaki 1987, Ogawa 1994a]
Inhibitors (-) in Rattus rattus: beta-Alanine (product inhibition) [Matthews 1987, Ogawa 1994a]; gamma-aminobutyrate (product analog, product inhibition) [Matthews 1987]; N-Amidino-beta-alanine [Matthews 1987]; N-Carbamoylglycine [Matthews 1987]; sodium propionate [Ogawa 1994a]
KM in Rattus rattus: 0.0235-0.5 mM for N-Carbamoyl-beta-alanine (pH dependent) [Tamaki 1987]; 0.0065 mM for N-Carbamoyl-beta-alanine (pH 6.8) [Matthews 1987]; 0.0174 mM for N-Carbamoyl-beta-alanine (pH 7.4) [Matthews 1987]; 0.032 mM for N-Carbamoyl-beta-alanine (pH 8.1) [Matthews 1987]; 0.0235 mM for N-Carbamoyl-beta-alanine [Traut 1984]; 0.5 mM for beta-ureidopropionic acid [Wasternack 1979, Caravaca 1958]; 1 mM for N-carbamoyl-beta-aminoisobutyric acid [Caravaca 1958]; 0.0155 mM for N-Carbamoyl-beta-alanine [Van Kuilenburg 1999]
Specific activity in Rattus rattus: 1.59 µmol/min/mg [Tamaki 1987]; 1.84 µmol/min/mg (purified enzyme at pH 7, 38°C) [Caravaca 1958]
Localisation in Rattus rattus: cytosol [Tamaki 1987, Traut 1984, Waldmann 1990, Ogawa 1994a, Van Kuilenburg 1999, Vreken 1999]
Source tissue in Rattus rattus: brain [Tamaki 1987, Vreken 1999]; gastrocnemius [Tamaki 1987]; heart [Tamaki 1987, Vreken 1999]; kidney [Tamaki 1987, Matthews 1987, Vreken 1999]; large intestine [Tamaki 1987]; liver [Tamaki 1987, Matthews 1987, Traut 1984, Hardiman 1983, Kaspari 1981, Wasternack 1979, Campbell 1960, Caravaca 1958, Waldmann 1990, Ogawa 1994a, Van Kuilenburg 1999, Vreken 1999]; lung [Tamaki 1987, Matthews 1987, Vreken 1999]; pancreas [Tamaki 1987, Matthews 1987]; small intestine [Tamaki 1987]; spleen [Tamaki 1987]; stomach [Tamaki 1987, Vreken 1999]; testis [Tamaki 1987, Vreken 1999]; hepatoma cell [Traut 1984]
Subunits in Rattus rattus: hexamer (6 * 54000, hexamer is composed of 3 dimers of 115000, SDS-PAGE) [Tamaki 1987]; hexamer (6 * 42000, SDS-PAGE) [Ogawa 1994a, Van Kuilenburg 1999]
Molecular weight in Rattus rattus: 54000 Da (6 * 54000, hexamer is composed of 3 dimers of 115000, SDS-PAGE) [Tamaki 1987]; 323000 Da (sucrose density gradient centrifugation) [Tamaki 1987]; 327000 Da (gel filtration) [Tamaki 1987]; 235000 Da (gel filtration, native enzyme in absence of ligands) [Matthews 1987]; 234000 Da (gel filtration) [Traut 1984]; 340000 Da (gel filtration) [Traut 1984]; 42000 Da (6 * 42000, SDS-PAGE) [Ogawa 1994a, Van Kuilenburg 1999]; 240000 Da (gel filtration) [Ogawa 1994a]; 44040 Da (amino acid sequence calculation) [Vreken 1999]
pH optimum in Rattus rattus: 7-7.5 [Tamaki 1987]; 6.8 [Matthews 1987]; 7 [Campbell 1960]; 6.8 (N-carbamoyl-beta-aminoisobutyric acid as substrate) [Caravaca 1958]; 7 (carbamoyl-beta-alanine as substrate) [Caravaca 1958]
pH range in Rattus rattus: 4.3-8.3 [Tamaki 1987]
Temperature optimum in Rattus rattus: 37 °C [Matthews 1987]
Stability in Rattus rattus: stored in 50% glycerol without gross denaturation [Tamaki 1987]
Storage in Rattus rattus: -25°C 50% decrease in specific activity within a few days 4°C, 50% glycerol solution 20% decrease in activity at 1 month, 50% decrease at 2 months of storage [Tamaki 1987]; 4°C, 50 mM Tris buffer with 10% glycerol + 10 mM 2-mercaptoethanol or 2 mM dithiothreitol enzyme loses less than 20% activity when maintained for 3 days [Traut 1984]
Purification in Rattus rattus: purified 1000fold [Tamaki 1987]
Names used in Rattus rattus: beta-alanine synthase [Matthews 1987, Vreken 1999]; beta-ureidopropionate decarbamylase [Matthews 1987]; NCbetaA [Matthews 1987]

Protein in Zea mays: studied in [Walsh 2001, Schnackerz 2008]
Reaction and mechanism in Zea mays: 3-ureidopropanoate + H2O = beta-alanine + CO2 + NH3 (mechanism) [Walsh 2001]
Natural substrates and products in Zea mays: 2-methyl-N-carbamoyl-beta-alanine + H2O -> 2-methyl-beta-alanine + CO2 + NH3 (final enzyme of the catabolic pathway of pyrimidine bases, substrate derives from thymine) [Walsh 2001]; N-carbamoyl-beta-alanine + H2O -> beta-alanine + CO2 + NH3 (final enzyme of the catabolic pathway of pyrimidine bases, substrate derives from uracil) [Walsh 2001]
Substrates and products in Zea mays: 2-methyl-N-carbamoyl-beta-alanine + H2O -> 2-methyl-beta-alanine + CO2 + NH3 (only one enantiomer of the racemic substrate is hydrolyzed) [Walsh 2001]; N-carbamoyl-beta-alanine + H2O -> beta-alanine + CO2 + NH3 [Walsh 2001, Schnackerz 2008]; N-carbamoyl-beta-aminoisobutyrate + H2O -> beta-aminoisobutyrate + CO2 + NH3 [Schnackerz 2008]
Metals and ions in Zea mays: Zn2+ (Zn2+-dependent enzyme, required as a catalytic cofactor) [Walsh 2001]; Zn2+ [Schnackerz 2008]
Inhibitors (-) in Zea mays: (R)-2-phenylpropionic acid (IC50: 0.115 mM) [Walsh 2001]; (RS)-2-(2,6-dinitrophenoxy)-propionate (most potent inhibitor of aryl propionates, IC50: 500 nM, completely reversible by passing the enzyme-inhibitor complex over a gel filtration column) [Walsh 2001]; (RS)-2-benzylpropionic acid (IC50: 0.006 mM) [Walsh 2001]; (S)-2-phenylpropionic acid (IC50: 0.0057 mM) [Walsh 2001]; 1,10-phenanthroline (1 mM, 96% inhibition, activity can be partially restored by Zn2+) [Walsh 2001]; 2,6-dipicolinic acid (1 mM, 33% inhibition) [Walsh 2001]; 2-methyl-N-carbamoyl-beta-alanine (competitive inhibitor of the reaction with N-carbamoyl-beta-alanine) [Walsh 2001]; 3-Phenylpropionic acid (IC50: 0.0056 mM) [Walsh 2001]; 8-hydroxyquinoline (1 mM, 29% inhibition) [Walsh 2001]; Cu2+ (0.2 mM, complete inhibition) [Walsh 2001]; cyclopropanecarboxylic acid (IC50: 0.008 mM) [Walsh 2001]; EDTA (1 mM, 56% inhibition) [Walsh 2001]; iodoacetamide (1 mM, complete inhibition, completely prevented by addition of substrate, the sensitive thiol group is located at the active site) [Walsh 2001]; isobutyric acid (IC50: 0.018 mM) [Walsh 2001]; not inhibited by hydroxyurea, acetohydroxamic acid, benzenesulfonamide, 4-carboxybenzenesulfonamide, 4-nitrobenzenesulfonamide, all up to 1 mM, substrate analogs, such as alpha-ureidopropionate, alpha-ureidoisobutyrate, alpha-ureido-n-butyrate, N-carbamoyl-Asp, or product beta-alanine, all up to 2 mM [Walsh 2001]; n-butyric acid (IC50: 0.055 mM) [Walsh 2001]; p-chloromercuribenzenesulfonic acid (complete inhibition) [Walsh 2001]; propionic acid (IC50: 0.025 mM) [Walsh 2001]
IC50 in Zea mays: 0.0005 mM for (RS)-2-(2,6-dinitrophenoxy)-propionate (most potent inhibitor of aryl propionates, IC50: 500 nM, completely reversible by passing the enzyme-inhibitor complex over a gel filtration column) [Walsh 2001]; 0.0056 mM for 3-Phenylpropionic acid (IC50: 0.0056 mM) [Walsh 2001]; 0.0057 mM for (S)-2-phenylpropionic acid (IC50: 0.0057 mM) [Walsh 2001]; 0.006 mM for (RS)-2-benzylpropionic acid (IC50: 0.006 mM) [Walsh 2001]; 0.008 mM for cyclopropanecarboxylic acid (IC50: 0.008 mM) [Walsh 2001]; 0.018 mM for isobutyric acid (IC50: 0.018 mM) [Walsh 2001]; 0.025 mM for propionic acid (IC50: 0.025 mM) [Walsh 2001]; 0.055 mM for n-butyric acid (IC50: 0.055 mM) [Walsh 2001]; 0.115 mM for (R)-2-phenylpropionic acid (IC50: 0.115 mM) [Walsh 2001]
KM in Zea mays: 0.006 mM for 2-methyl-N-carbamoyl-beta-alanine (pH 7, 25°C) [Walsh 2001]; 0.011 mM for N-Carbamoyl-beta-alanine (pH 7, 25°C) [Walsh 2001]; 0.011 mM for N-Carbamoyl-beta-alanine [Schnackerz 2008]
Source tissue in Zea mays: shoot (of etiolated seedlings) [Walsh 2001]
Subunits in Zea mays: decamer [Walsh 2001]; homodecamer (10 * 44000) [Schnackerz 2008]
Molecular weight in Zea mays: 440000 Da (native state of beta-UP, gel filtration) [Walsh 2001]; 44000 Da (10 * 44000) [Schnackerz 2008]
pH optimum in Zea mays: 6-7.2 (broad optimum at mildly acidic pH values) [Walsh 2001]
pH range in Zea mays: activity declines at more alkaline pH values [Walsh 2001]
Temperature optimum in Zea mays: 25 °C (assay at) [Walsh 2001]
Storage in Zea mays: -70°C, partially purified beta-UP, in presence of 10% w/v glycerol, several months, stable [Walsh 2001]; 4°C, partially purified beta-UP, in presence of Mg2+ and dithiothreitol, 7 days, about 10% loss of activity [Walsh 2001]
Purification in Zea mays: partial [Walsh 2001]
Names used in Zea mays: beta-Ala synthase [Walsh 2001]; beta-UP [Walsh 2001]; N-carbamoyl-beta-Ala amidohydrolase [Walsh 2001]; beta-alanine synthase [Schnackerz 2008]

Protein in Lachancea kluyveri: studied in [Dobritzsch 2003, Schnackerz 2008]; PYD3 (Q96W94) [Lundgren 2003, Lundgren 2007b]
Reaction and mechanism in Lachancea kluyveri: 3-ureidopropanoate + H2O = beta-alanine + CO2 + NH3 (the animal enzyme also acts on beta-ureidoisobutyrate) [Dobritzsch 2003]; 3-ureidopropanoate + H2O = beta-alanine + CO2 + NH3 (detailed reaction mechanism, catalytic mechanism) [Lundgren 2003]
Natural substrates and products in Lachancea kluyveri: betaAS catalyzes the terminal reaction of the reductive pyrimidine catabolic pathway [Dobritzsch 2003]; 2-methyl-N-carbamoyl-beta-alanine + H2O -> 2-methyl-beta-alanine + CO2 + NH3 (betaAS is the final enzyme of the reductive pyrimidine catabolic pathway, which is responsible for the breakdown of the pyrimidine bases uracil and thymine) [Lundgren 2003]; N-carbamoyl-beta-alanine + H2O -> beta-alanine + CO2 + NH3 (betaAS is the final enzyme of the reductive pyrimidine catabolic pathway, which is responsible for the breakdown of the pyrimidine bases uracil and thymine) [Lundgren 2003]
Substrates and products in Lachancea kluyveri: N-carbamoyl-beta-alanine + H2O -> beta-alanine + CO2 + NH3 [Dobritzsch 2003, Schnackerz 2008, Lundgren 2007b]; 2-methyl-N-carbamoyl-beta-alanine + H2O -> 2-methyl-beta-alanine + CO2 + NH3 (catalytic mechanism, substrate-binding residues) [Lundgren 2003]; detailed enzyme/active site structure, a subunit consists of two domains: a larger catalytic domain with a dizinc metal center representing the active site, and a smaller domain mediating the majority of the intersubunit contacts, conformational changes occur during each catalytic cycle [Lundgren 2003]; N-carbamoyl-beta-alanine + H2O -> beta-alanine + CO2 + NH3 (catalytic mechanism, substrate-binding residues) [Lundgren 2003]; N-carbamoyl-beta-aminoisobutyrate + H2O -> beta-aminoisobutyrate + CO2 + NH3 [Schnackerz 2008]
Metals and ions in Lachancea kluyveri: Zn2+ (contains two Zn2+ per subunit, dizinc metal center in the catalytic domain of the subunit representing the active site of enzyme, binding mode) [Lundgren 2003]; Zn2+ (two Zn2+ ions per subunit) [Schnackerz 2008]
KM in Lachancea kluyveri: 50 mM for N-Carbamoyl-beta-alanine (value above 50 mM) [Schnackerz 2008]; 60 mM for N-Carbamoyl-beta-alanine (wild-type enzyme) [Lundgren 2007b]
kcat in Lachancea kluyveri: 0.005 s-1 for N-Carbamoyl-beta-alanine (mutant enzyme E159A) [Lundgren 2007b]; 0.005 s-1 for N-Carbamoyl-beta-alanine (mutant enzyme E159D) [Lundgren 2007b]; 0.0077 s-1 for N-Carbamoyl-beta-alanine (mutant enzyme R322A) [Lundgren 2007b]; 0.38 s-1 for N-Carbamoyl-beta-alanine (mutant enzyme H397N) [Lundgren 2007b]; 0.47 s-1 for N-Carbamoyl-beta-alanine (mutant enzyme H262A) [Lundgren 2007b]; 5.3 s-1 for N-Carbamoyl-beta-alanine (wild-type enzyme) [Lundgren 2007b]
Variants in Lachancea kluyveri: E159A (0.09% of the wild-type activity) [Lundgren 2007b]; E159D (0.09% of the wild-type activity) [Lundgren 2007b]; H226E (no activity) [Lundgren 2007b]; H262A (8.9% of the wild-type activity) [Lundgren 2007b]; H397N (7.2% of the wild-type activity) [Lundgren 2007b]; R322A (0.14% of the wild-type activity) [Lundgren 2007b]
Subunits in Lachancea kluyveri: dimer (in solution) [Dobritzsch 2003]; homodimer (a subunit of the homodimer consists of two domains: a larger catalytic domain with a dizinc metal center, representing the active site, and a smaller domain mediating the majority of the intersubunit contacts, the dimeric state is essential for catalytic activity) [Lundgren 2003]; homodimer (2 * 50000) [Schnackerz 2008]
Molecular weight in Lachancea kluyveri: 50000 Da (2 * 50000) [Schnackerz 2008]
Crystal structure in Lachancea kluyveri: recombinant betaAS, X-ray analysis [Dobritzsch 2003]; overexpressed native and selenomethionine-substituted SkbetaAS, hanging drop vapor diffusion method [Lundgren 2003]; crystal structures of wild-type beta-alanine synthase in complex with the reaction product beta-alanine, and of the mutant E159A with the substrate N-carbamyl-beta-alanine [Lundgren 2007b]
Cloning in Lachancea kluyveri: expression in Escherichia coli B843(DE3) [Dobritzsch 2003]
Purification in Lachancea kluyveri: recombinant betaAS [Dobritzsch 2003]; recombinant SkbetaAS [Lundgren 2003]
Names used in Lachancea kluyveri: betaAS [Dobritzsch 2003, Lundgren 2003]; SkbetaAS (Saccharomyces kluyveri betaAS) [Lundgren 2003]; beta-alanine synthase [Schnackerz 2008, Lundgren 2007b]

Protein in Rattus norvegicus: studied in [Traut 2000, Schnackerz 2008]
Natural substrates and products in Rattus norvegicus: 2-methyl-N-carbamoyl-beta-alanine + H2O -> 2-methyl-beta-alanine + CO2 + NH3 (completes the catabolism of the pyrimidine bases uracil and thymine) [Traut 2000]; N-carbamoyl-beta-alanine + H2O -> beta-alanine + CO2 + NH3 (completes the catabolism of the pyrimidine bases uracil and thymine) [Traut 2000]
Substrates and products in Rattus norvegicus: 2-methyl-N-carbamoyl-beta-alanine + H2O -> 2-methyl-beta-alanine + CO2 + NH3 [Traut 2000]; enzyme shows cooperativity for the substrate and allosteric regulation [Traut 2000]; N-carbamoyl-beta-alanine + H2O -> beta-alanine + CO2 + NH3 [Traut 2000, Schnackerz 2008]; N-carbamoyl-beta-aminoisobutyrate + H2O -> beta-aminoisobutyrate + CO2 + NH3 [Schnackerz 2008]
Metals and ions in Rattus norvegicus: Zn2+ (contains two tightly bound Zn2+, removal leads to loss of activity) [Traut 2000]; Zn2+ [Schnackerz 2008]
Inhibitors (-) in Rattus norvegicus: 2-methyl-beta-alanine (product inhibition, the presence of product leads to dissociation of hexamers to inactive trimers) [Traut 2000]; beta-Alanine (product inhibition, the presence of product leads to dissociation of hexamers to inactive trimers) [Traut 2000]; gamma-aminobutyrate [Traut 2000]; removal of the enzyme-bound zinc by chelators leads to loss of activity [Traut 2000]; propionate [Traut 2000]
Ki in Rattus norvegicus: 0.09 mM for propionate [Traut 2000]; 1.1 mM for beta-Alanine [Traut 2000]; 1.6 mM for gamma-aminobutyrate [Traut 2000]; 3.9 mM for 2-methyl-beta-alanine [Traut 2000]
KM in Rattus norvegicus: 0.006 mM for 2-methyl-N-carbamoyl-beta-alanine [Traut 2000]; 0.008 mM for N-Carbamoyl-beta-alanine [Traut 2000, Schnackerz 2008]
kcat in Rattus norvegicus: 0.6 s-1 for N-Carbamoyl-beta-alanine [Traut 2000]
Specific activity in Rattus norvegicus: 0.88 µmol/min/mg (N-carbamoyl-beta-alanine as substrate) [Traut 2000]
Source tissue in Rattus norvegicus: liver [Traut 2000, Schnackerz 2008]
Subunits in Rattus norvegicus: dodecamer (12 * 42000, active dodecamer in the presence of substrate, SDS-PAGE) [Traut 2000]; hexamer (6 * 42000, the native enzyme is a hexamer, which readily associates to an active dodecamer in the presence of substrate and dissociates to an inactive trimer in the presence of the product, SDS-PAGE) [Traut 2000]; trimer (3 * 42000, inactive trimer in the presence of the product, SDS-PAGE) [Traut 2000]; homohexamer (6 * 42000 Da) [Schnackerz 2008]
Molecular weight in Rattus norvegicus: 42000 Da (12 * 42000, active dodecamer in the presence of substrate, SDS-PAGE) [Traut 2000]; 42000 Da (3 * 42000, inactive trimer in the presence of the product, SDS-PAGE) [Traut 2000]; 42000 Da (6 * 42000, the native enzyme is a hexamer, which readily associates to an active dodecamer in the presence of substrate and dissociates to an inactive trimer in the presence of the product, SDS-PAGE) [Traut 2000]; 42000 Da (6 * 42000 Da) [Schnackerz 2008]
Thermal stability in Rattus norvegicus: heating destabilizes [Traut 2000]
Stability in Rattus norvegicus: the hexamer is a stable enzyme species, detergents, e.g. 3% v/v CHAPSO or CHAPS, and reducing thiols stabilize purified enzyme in solution, 1 mM dithiothreitol stabilizes [Traut 2000]
Storage in Rattus norvegicus: 4°C, buffer without stabilizing detergents and reducing thiols, 26 days, almost complete loss of activity [Traut 2000]
Purification in Rattus norvegicus: 1096fold [Traut 2000]
Names used in Rattus norvegicus: beta-alanine synthase [Schnackerz 2008]

Protein in Euglena gracilis: plant-like unicellular flagellate [Matthews 1987, Traut 1984, Kaspari 1981, Wasternack 1979, Waldmann 1990, Ogawa 1994a]; studied in [Schnackerz 2008]
Natural substrates and products in Euglena gracilis: N-carbamoyl-beta-alanine + H2O -> ? [Matthews 1987, Traut 1984, Kaspari 1981, Wasternack 1979, Waldmann 1990, Ogawa 1994a]
Substrates and products in Euglena gracilis: N-carbamoyl-beta-alanine + H2O => beta-alanine + CO2 + NH3 (L enantiomer specific hydrolysis) [Matthews 1987, Traut 1984, Kaspari 1981, Wasternack 1979, Waldmann 1990, Ogawa 1994a]; N-carbamoyl-DL-beta-aminoisobutyrate + H2O -> DL-beta-aminoisobutyrate + CO2 + NH3 [Matthews 1987, Wasternack 1979, Ogawa 1994a]; N-carbamoyl-beta-alanine + H2O -> beta-alanine + CO2 + NH3 [Schnackerz 2008]; N-carbamoyl-beta-aminoisobutyrate + H2O -> beta-aminoisobutyrate + CO2 + NH3 [Schnackerz 2008]
Metals and ions in Euglena gracilis: Mg2+ [Wasternack 1979, Ogawa 1994a]
Inhibitors (-) in Euglena gracilis: acetate (competitive inhibition) [Wasternack 1979]; Alpha-fluoroacetate (competitive inhibition) [Wasternack 1979]; Beta-ureidoisobutyric acid (competitive inhibition) [Wasternack 1979]; beta-ureidopropionate (competitive inhibition) [Wasternack 1979]; Cu2+ [Wasternack 1979, Ogawa 1994a]; Isobutyrate (competitive inhibition) [Wasternack 1979]; propionate (competitive inhibition) [Wasternack 1979]; Isobutyrate [Schnackerz 2008]; propionate [Schnackerz 2008]
KM in Euglena gracilis: 0.038 mM for N-Carbamoyl-beta-alanine [Matthews 1987]; 0.018 mM for Beta-ureidoisobutyric acid [Wasternack 1979]; 0.038 mM for beta-ureidopropionic acid [Wasternack 1979]
Specific activity in Euglena gracilis: 14.7 µmol/min/mg [Wasternack 1979]
Subunits in Euglena gracilis: polymer (1500000-2000000, no subunit molecular weight reported) [Matthews 1987]
Molecular weight in Euglena gracilis: 1500000-2000000 Da (gel filtration) [Wasternack 1979]; native oligomerization state: 1.5 - 2 MDa [Schnackerz 2008]
pH optimum in Euglena gracilis: 6.8 [Matthews 1987]; 6.3 [Wasternack 1979]
Temperature optimum in Euglena gracilis: 60 °C [Wasternack 1979, Ogawa 1994a]
Purification in Euglena gracilis: partially [Wasternack 1979]
Names used in Euglena gracilis: beta-alanine synthase [Matthews 1987, Schnackerz 2008]; beta-ureidopropionate decarbamylase [Matthews 1987]

Protein in Arabidopsis sp.: studied in [Walsh 2001]
Natural substrates and products in Arabidopsis sp.: 2-methyl-N-carbamoyl-beta-alanine + H2O -> 2-methyl-beta-alanine + CO2 + NH3 (final enzyme of the catabolic pathway of pyrimidine bases, substrate derives from thymine) [Walsh 2001]; N-carbamoyl-beta-alanine + H2O -> beta-alanine + CO2 + NH3 (final enzyme of the catabolic pathway of pyrimidine bases, substrate derives from uracil) [Walsh 2001]
Substrates and products in Arabidopsis sp.: 2-methyl-N-carbamoyl-beta-alanine + H2O -> 2-methyl-beta-alanine + CO2 + NH3 [Walsh 2001]; N-carbamoyl-beta-alanine + H2O -> beta-alanine + CO2 + NH3 [Walsh 2001]
Specific activity in Arabidopsis sp.: 0.03 µmol/min/mg (recombinant beta-UP) [Walsh 2001]
Localisation in Arabidopsis sp.: soluble (recombinant beta-UP expressed in Escherichia coli BL21) [Walsh 2001]
Subunits in Arabidopsis sp.: decamer (10 * 43000, recombinant beta-UP, at pH 7, SDS-PAGE, 10 * 43723, recombinant beta-UP, at pH 7, mass spectrometry, 10 * 43733, sequence calculation) [Walsh 2001]; dimer (recombinant beta-UP is dimeric at pH 5.6, in the absence of glycerol) [Walsh 2001]
Molecular weight in Arabidopsis sp.: 43000 Da (10 * 43000, recombinant beta-UP, at pH 7, SDS-PAGE, 10 * 43723, recombinant beta-UP, at pH 7, mass spectrometry, 10 * 43733, sequence calculation) [Walsh 2001]; 43723 Da (10 * 43000, recombinant beta-UP, at pH 7, SDS-PAGE, 10 * 43723, recombinant beta-UP, at pH 7, mass spectrometry, 10 * 43733, sequence calculation) [Walsh 2001]; 43733 Da (10 * 43000, recombinant beta-UP, at pH 7, SDS-PAGE, 10 * 43723, recombinant beta-UP, at pH 7, mass spectrometry, 10 * 43733, sequence calculation) [Walsh 2001]; 90000 Da (gel filtration at pH 5.6, in the absence of glycerol) [Walsh 2001]; 400000 Da (above, native state of beta-UP, gel filtration at pH 7.3, in the presence of 5% v/v glycerol) [Walsh 2001]
pI in Arabidopsis sp.: 6 (recombinant beta-UP, isoelectric focusing) [Walsh 2001]; 7.1 (recombinant beta-UP, sequence calculation) [Walsh 2001]
Stability in Arabidopsis sp.: dithiothreitol and glycerol stabilize [Walsh 2001]
Cloning in Arabidopsis sp.: cDNA truncated at the N-terminus by 14 residues, overexpression in Escherichia coli BL21 [Walsh 2001]
Purification in Arabidopsis sp.: recombinant beta-UP [Walsh 2001]
Names used in Arabidopsis sp.: beta-UP [Walsh 2001]

Protein in Bos taurus: calf [Waldmann 1990]; studied in [Schnackerz 2008]
Natural substrates and products in Bos taurus: N-carbamoyl-beta-alanine + H2O -> ? [Waldmann 1990]
Substrates and products in Bos taurus: N-carbamoyl-beta-alanine + H2O => beta-alanine + CO2 + NH3 (L enantiomer specific hydrolysis) [Waldmann 1990]; N-carbamoyl-beta-alanine + H2O -> beta-alanine + CO2 + NH3 [Schnackerz 2008]; N-carbamoyl-beta-aminoisobutyrate + H2O -> beta-aminoisobutyrate + CO2 + NH3 [Schnackerz 2008]
Inhibitors (-) in Bos taurus: 4-ureidobutyrate [Schnackerz 2008]; glutarate monoamide [Schnackerz 2008]; propionate [Schnackerz 2008]
Ki in Bos taurus: 0.0016 mM for 4-ureidobutyrate [Schnackerz 2008]; 0.24 mM for propionate [Schnackerz 2008]; 0.63 mM for glutarate monoamide [Schnackerz 2008]
KM in Bos taurus: 0.022 mM for N-Carbamoyl-beta-alanine [Schnackerz 2008]
Localisation in Bos taurus: cytosol [Waldmann 1990]
Source tissue in Bos taurus: liver [Waldmann 1990]; liver (calf) [Schnackerz 2008]
Subunits in Bos taurus: homohexamer (6 * 40000 Da) [Schnackerz 2008]
Molecular weight in Bos taurus: 40000 Da (6 * 40000 Da) [Schnackerz 2008]
Names used in Bos taurus: beta-alanine synthase [Schnackerz 2008]

Protein in Caenorhabditis elegans: studied in [Schnackerz 2008]; upb-1 (Q19437) [Janowitz 2010]
Substrates and products in Caenorhabditis elegans: N-carbamyl-beta-alanine + H2O -> beta-alanine + CO2 + NH3 [Schnackerz 2008]; N-carbamyl-beta-aminoisobutyrate + H2O -> beta-aminoisobutyrate + CO2 + NH3 [Schnackerz 2008]; 2-methyl-3-ureidopropionic acid + H2O -> 3-amino-2-methylpropanoic acid + NH3 + CO2 (82% activity in comparison to 3-ureidopropionic acid) [Janowitz 2010]; 3-ureidopropionic acid + H2O -> beta-alanine + CO2 + NH3 [Janowitz 2010]; 4-amino-4-oxobutyric acid + H2O -> ? (3% activity in comparison to 3-ureidopropionic acid) [Janowitz 2010]
KM in Caenorhabditis elegans: 0.147 mM for 3-ureidopropionic acid (pH 7.5, 30°C) [Janowitz 2010]
Specific activity in Caenorhabditis elegans: 1.1 µmol/min/mg (pH 7.5, 30°C) [Janowitz 2010]
Source tissue in Caenorhabditis elegans: striated muscle cell [Janowitz 2010]
Subunits in Caenorhabditis elegans: dodecamer (12 * 43200) [Janowitz 2010]
Molecular weight in Caenorhabditis elegans: 43200 Da (12 * 43200) [Janowitz 2010]; 472000 Da (gel filtration, blue native PAGE) [Janowitz 2010]
pH optimum in Caenorhabditis elegans: 7-8 (broad optimum) [Janowitz 2010]
Temperature optimum in Caenorhabditis elegans: 40 °C (unstable, 65 s half-life) [Janowitz 2010]
Cloning in Caenorhabditis elegans: hexahistidine fusion protein expressed in Escherichia coli BL21-CodonPlus (DE3)-RIL [Janowitz 2010]
Purification in Caenorhabditis elegans: immobilized metal ion affinity chromatography (Ni2+) [Janowitz 2010]
Names used in Caenorhabditis elegans: beta-alanine synthase [Schnackerz 2008, Janowitz 2010]; 3-ureidopropionase [Janowitz 2010]

Protein in Arabidopsis thaliana: studied in [Schnackerz 2008]; PYD3 (Q8H183) [Zrenner 2009]
Natural substrates and products in Arabidopsis thaliana: N-carbamoyl-beta-alanine + H2O -> beta-alanine + CO2 + NH3 [Zrenner 2009]
Substrates and products in Arabidopsis thaliana: N-carbamoyl-beta-alanine + H2O -> beta-alanine + CO2 + NH3 [Schnackerz 2008]; N-carbamoyl-beta-aminoisobutyrate + H2O -> beta-aminoisobutyrate + CO2 + NH3 [Schnackerz 2008]
KM in Arabidopsis thaliana: 0.008 mM for N-Carbamoyl-beta-alanine [Schnackerz 2008]
Function in Arabidopsis thaliana: metabolism (PYD3 is involved in the reductive pathway for the degradation of pyrimidine nucleotides, functional and mutational analysis of the catabolic pathway, overview) [Zrenner 2009]
Localisation in Arabidopsis thaliana: cytosol [Zrenner 2009]
Source tissue in Arabidopsis thaliana: seedling (expression anaylsis, overview) [Zrenner 2009]
Variants in Arabidopsis thaliana: construction of a T-DNA knockout mutant of gene PYD3, the mutant exhibits no obvious phenotype under optimal growing conditions, but the pyd3 mutant is unable to catabolize [2-14C]-uracil or to grow on uracil as the sole nitrogen source [Zrenner 2009]
Subunits in Arabidopsis thaliana: homodecamer (10 * 45500) [Schnackerz 2008]
Molecular weight in Arabidopsis thaliana: 45500 Da (10 * 45500) [Schnackerz 2008]
Cloning in Arabidopsis thaliana: expression of GFP-tagged PYD3 in Arabdiopsis thaliana via Agrobacterium-mediated transformation using the floral dip method. Quantitative real-time RT-PCR analysis of PYD expression in wild-type and pyd mutants, overview [Zrenner 2009]
Names used in Arabidopsis thaliana: beta-alanine synthase [Schnackerz 2008]; beta-ureidopropionase [Zrenner 2009]; PYD3 [Zrenner 2009]

Protein in Clostridium uracilicum: studied in [Matthews 1987, Kaspari 1981, Wasternack 1979, Campbell 1960, Waldmann 1990, Ogawa 1994a]
Natural substrates and products in Clostridium uracilicum: N-carbamoyl-beta-alanine + H2O -> ? [Matthews 1987, Kaspari 1981, Wasternack 1979, Campbell 1960, Waldmann 1990, Ogawa 1994a]
Substrates and products in Clostridium uracilicum: N-carbamoyl-beta-alanine + H2O => beta-alanine + CO2 + NH3 (L enantiomer specific hydrolysis) [Matthews 1987, Kaspari 1981, Wasternack 1979, Campbell 1960, Waldmann 1990, Ogawa 1994a]
KM in Clostridium uracilicum: 0.634 mM for N-Carbamoyl-beta-alanine [Matthews 1987, Campbell 1960]; 0.63 mM for beta-ureidopropionic acid [Wasternack 1979]
pH optimum in Clostridium uracilicum: 7.5-8 [Matthews 1987]; 7.4-7.8 [Campbell 1960]
pH range in Clostridium uracilicum: 6-10.5 [Campbell 1960]
Temperature optimum in Clostridium uracilicum: 30-35 °C [Campbell 1960]
Temperature range in Clostridium uracilicum: 20-50 °C [Campbell 1960]
Thermal stability in Clostridium uracilicum: 45 °C (rapid inactivation above) [Campbell 1960]
Purification in Clostridium uracilicum: partially [Campbell 1960, Waldmann 1990]
Names used in Clostridium uracilicum: beta-alanine synthase [Matthews 1987]; beta-ureidopropionate decarbamylase [Matthews 1987]; N-carbamyl-beta-alanine decarbamylase [Campbell 1960]

References:
[Tamaki 1987] Tamaki, N.; Mizutani, N.; Kikugawa, M.; Fujimoto, S.; Mizota, C. Purification and properties of beta-ureidopropionase from the rat liver (1987), Eur. J. Biochem., 169, 21-26.
[Matthews 1987] Matthews, M.M.; Traut, T.W. Regulation of N-carbamoyl-beta-alanine amidohydrolase, the terminal enzyme in pyrimidine catabolism, by ligand-induced change in polymerization (1987), J. Biol. Chem., 262, 7232-7237.
[Traut 1984] Traut, T.W.; Loechel, S. Pyrimidine catabolism: individual characterization of the three sequential enzymes with a new assay (1984), Biochemistry, 23, 2533-2539.
[Hardiman 1983] Hardiman, M.K.; Alfant, M.; Wakelin, V.P.; Tremblay, G.C. Capacity of rat liver for pyrimidine synthesis and catabolism during fetal and neonatal development (1983), Arch. Biochem. Biophys., 224, 326-331.
[Kaspari 1981] Kaspari, H. Repression of beta-ureidopropionase by ammonia in Rhodopseudomonas capsulata (1981), J. Gen. Microbiol., 122, 95-100.
[Wasternack 1979] Wasternack, C.; Lippmann, G.; Reinbotte, H. Pyrimidine-degrading enzymes purification and properties of beta-ureidopropionase of Euglena gracilis (1979), Biochim. Biophys. Acta, 570, 341-351.
[Campbell 1960] Campbell, L.L. Reductive degradation of pyrimidines. V. Enzymatic conversion of N-carbamyl-beta-alanine to beta-alanine, carbon dioxide and ammonia (1960), J. Biol. Chem., 235, 2375-2379.
[Caravaca 1958] Caravaca, J.; Grisolia, S. Enzymatic decarbamylation of carbamyl beta-alanine and carbamyl beta-aminoisobutyric acid (1958), J. Biol. Chem., 231, 357-365.
[Waldmann 1990] Waldmann, G.; Podschun, B. Assay for beta-ureidopropionase by high-performance liquid chromatography (1990), Anal. Biochem., 188, 233-236.
[Ogawa 1994a] Ogawa, J.; Shimizu, S. beta-Ureidopropionase with N-carbamoyl-alpha-L-amino acid amidohydrolase activity from an aerobic bacterium, Pseudomonas putida IFO 12996 (1994), Eur. J. Biochem., 223, 625-630.
[Ogawa 1994b] Ogawa, J.; Kaimura, T.; Yamada, H.; Shimizu, S. Evaluation of pyrimidine- and hydantoin-degrading enzyme activities in aerobic bacteria (1994), FEMS Microbiol. Lett., 122, 55-60.
[Van Kuilenburg 1999] Van Kuilenburg, A.B.P.; Van Lenthe, H.; Van Gennip, A.H. A radiochemical assay for beta-ureidopropionase using radiolabeled N-carbamyl-beta-alanine obtained via hydrolysis of [2-14C]5,6-dihydrouracil (1999), Anal. Biochem., 272, 250-253.
[Vreken 1999] Vreken, P.; van Kuilenburg, A.B.P.; Hamajima, N.; Meinsma, R.; van Lenthe, H.; Goehlich-Ratmann, G.; Assmann, B.E.; Wevers, R.A.; van Gennip, A.H. cDNA cloning, genomic structure and chromosomal localization of the human BUP-1 gene encoding beta-ureidopropionase (1999), Biochim. Biophys. Acta, 1447, 251-257.
[Dobritzsch 2003] Dobritzsch, D.; Gojkovic, Z.; Andersen, B.; Piskur, J. Crystallization and preliminary X-ray analysis of beta-alanine synthase from the yeast Saccharomyces kluyveri (2003), Acta Crystallogr. Sect. D, 59, 1267-1269.
[Lundgren 2003] Lundgren, S.; Gojkovic, Z.; Piskur, J.; Dobritzsch, D. Yeast beta-alanine synthase shares a structural scaffold and origin with dizinc-dependent exopeptidases (2003), J. Biol. Chem., 278, 51851-51862.
[Traut 2000] Traut, T.W. beta-Alanine synthase, an enzyme involved in catabolism of uracil and thymine (2000), Methods Enzymol., 324, 399-410.
[Walsh 2001] Walsh, T.A.; Green, S.B.; Larrinua, I.M.; Schmitzer, P.R. Characterization of plant beta-ureidopropionase and functional overexpression in Escherichia coli (2001), Plant Physiol., 125, 1001-1011.
[Schnackerz 2008] Schnackerz, K.D.; Dobritzsch, D. Amidohydrolases of the reductive pyrimidine catabolic pathway: Purification, characterization, structure, reaction mechanisms and enzyme deficiency (2008), Biochim. Biophys. Acta, 1784, 431-444.
[Lundgren 2007b] Lundgren, S.; Andersen, B.; Piskur, J.; Dobritzsch, D. Crystal structures of yeast beta-alanine synthase complexes reveal the mode of substrate binding and large scale domain closure movements (2007), J. Biol. Chem., 282, 36037-36047.
[Zrenner 2009] Zrenner, R.; Riegler, H.; Marquard, C.R.; Lange, P.R.; Geserick, C.; Bartosz, C.E.; Chen, C.T.; Slocum, R.D. A functional analysis of the pyrimidine catabolic pathway in Arabidopsis (2009), New Phytol., 183, 117-132.
[Janowitz 2010] Janowitz, T.; Ajonina, I.; Perbandt, M.; Woltersdorf, C.; Hertel, P.; Liebau, E.; Gigengack, U. The 3-ureidopropionase of Caenorhabditis elegans, an enzyme involved in pyrimidine degradation (2010), FEBS J., 277, 4100-4109.